MNXR131097: UDP-N-acetylmuramoylpentapeptide-lysine N(6)-alanyltransferase

Reaction: L-Alanyl-RNA (MNXM168083) + UDP-N-acetyl-alpha-D-muramoyl-L-alanyl-gamma-D-glutamyl-L-lysyl-D-alanyl-D-alanine (MNXM730303) = UDP-N-acetylmuramoyl-L-alanyl-D-glutamyl-N6-(L-alanyl)-L-lysyl-D- alanyl-D-alanine (MNXM739171) + RNA (MNXM90337)
Not balanced or not checked.
Compounds:
- L-Alanyl-RNA (MNXM168083; sabiorkM:27404)
- UDP-N-acetyl-alpha-D-muramoyl-L-alanyl-gamma-D-glutamyl-L-lysyl-D-alanyl-D-alanine (MNXM730303; chebi:70758), C40H62N9O26P2, charge -3, SMILES CC(=O)N[C@H]1[C@@H](OP(=O)([O-])OP(=O)([O-])OC[C@H]2O[C@@H](N3C=CC(=O)NC3=O)[C@H](O)[C@@H]2O)O[C@H](CO)[C@@H](O)[C@@H]1O[C@H](C)C(=O)N[C@@H](C)C(=O)N[C@H](CCC(=O)N[C@@H](CCCC[NH3+])C(=O)N[C@H](C)C(=O)N[C@H](C)C(=O)[O-])C(=O)[O-]
- UDP-N-acetylmuramoyl-L-alanyl-D-glutamyl-N6-(L-alanyl)-L-lysyl-D- alanyl-D-alanine (MNXM739171; sabiorkM:7656), C43H70N10O27P2, charge 0, SMILES CC(O)=N[C@H]1[C@@H](OP(=O)(O)OP(=O)(O)OC[C@H]2O[C@@H](N3C=CC(O)=NC3=O)[C@H](O)[C@@H]2O)O[C@H](CO)[C@@H](O)[C@@H]1OC(C)C(O)=N[C@@H](C)C(O)=N[C@H](CCC(O)=N[C@@H](C)C(=O)O)C(O)=N[C@@H](CCCCN)C(O)=N[C@H](C)C(O)=N[C@H](C)C(=O)O
- RNA (MNXM90337; keggC:C00046), C15H26O19P3*3, charge 0, SMILES [*][C@@H]1O[C@H](COP(=O)(O)O[C@H]2[C@@H](O)[C@H]([*])O[C@@H]2COP(=O)(O)O[C@H]2[C@@H](O)[C@H]([*])O[C@@H]2COP(=O)(O)O)[C@@H](O)[C@H]1O
EC numbers: 2.3.2.10 (UDP-N-acetylmuramoylpentapeptide-lysine N(6)-alanyltransferase)

The same reaction in each source database:
- SABIO-RK 12123: UDP-N-acetylmuramoyl-L-alanyl-D-glutamyl-L-lysyl-D-alanyl-D-alanine + L-Alanyl-RNA = RNA + UDP-N-acetylmuramoyl-L-alanyl-D-glutamyl-N6-(L-alanyl)-L-lysyl-D- alanyl-D-alanine
